MNXR155220: MNXR22345

Reaction: 3-[(3aS,4S,5R,7aS)-5-hydroxy-7a-methyl-1-oxo-octahydro-1H-inden-4-yl]-3-oxopropanoyl-CoA + NADH = 3-[(3aS,4S,5R,7aS)-5-hydroxy-7a-methyl-1-oxo-octahydro-1H-inden-4-yl]-3-hydroxypropanoyl-CoA + NAD(+)
Not balanced or not checked.
Compounds:
- 3-[(3aS,4S,5R,7aS)-5-hydroxy-7a-methyl-1-oxo-octahydro-1H-inden-4-yl]-3-oxopropanoyl-CoA (MNXM1093177; biggM:hipocoa)
- NADH (MNXM10; chebi:57945), C21H27N7O14P2, charge -2, SMILES NC(=O)C1=CN([C@@H]2O[C@H](COP(=O)([O-])OP(=O)([O-])OC[C@H]3O[C@@H](N4C=NC5=C4N=CN=C5N)[C@H](O)[C@@H]3O)[C@@H](O)[C@H]2O)C=CC1
- 3-[(3aS,4S,5R,7aS)-5-hydroxy-7a-methyl-1-oxo-octahydro-1H-inden-4-yl]-3-hydroxypropanoyl-CoA (MNXM1093178; biggM:hipohcoa)
- NAD(+) (MNXM8; chebi:57540), C21H26N7O14P2, charge -1, SMILES NC(=O)C1=CC=C[N+]([C@@H]2O[C@H](COP(=O)([O-])OP(=O)([O-])OC[C@H]3O[C@@H](N4C=NC5=C4N=CN=C5N)[C@H](O)[C@@H]3O)[C@@H](O)[C@H]2O)=C1

The same reaction in each source database:
- BiGG CHCD (MNXR22345): H+ + Nicotinamide adenine dinucleotide - reduced + 3-[(3aS,4S,5R,7aS)-5-hydroxy-7a-methyl-1-oxo-octahydro-1H-inden-4-yl]-3-oxopropanoyl-CoA = Nicotinamide adenine dinucleotide + 3-[(3aS,4S,5R,7aS)-5-hydroxy-7a-methyl-1-oxo-octahydro-1H-inden-4-yl]-3-hydroxypropanoyl-CoA
